Mad2l1bp (MGI:MGI:1913841)
GO-CAM causal activity model. Organism: Mus musculus.

Annotated activities:
- Mad2l1bp acts causally upstream of or within mitotic spindle assembly checkpoint signaling [sequence orthology: PMID 12456649]
- Mad2l1bp has protein binding [physical interaction: PMID 11591653]
Other statements:
- Mad2l1bp (located in nucleus) [sequence orthology: PMID 12456649]